Organism: Shigella boydii serotype 4 (strain Sb227)

Sub-pathway: (R)-lactate from methylglyoxal
Step 2 of 2: Hydroxyacylglutathione hydrolase, gene gloB (SBO_0201), UniProt Q325T4, EC 3.1.2.6
  an S-(2-hydroxyacyl)glutathione + H2O = a 2-hydroxy carboxylate + glutathione + H(+) [RHEA:21864]
  Cofactors: Zn(2+)
  Evidence for the pathway: by sequence model

Pathway: methylglyoxal degradation (secondary metabolite metabolism) in Shigella boydii serotype 4 (strain Sb227).
